Ortholog: 5-deoxystrigol synthase
KEGG ortholog K28537
Symbol: CYP722C

[Reactions catalysed]
* (11R)-Carlactonoic acid <=> 5-Deoxystrigol (R13563)

[Pathways]
* Carotenoid biosynthesis (map00906)
* Biosynthesis of secondary metabolites (map01110)
